Pathway: S-adenosyl-L-methionine biosynthesis
Organism: Arabidopsis thaliana (Mouse-ear cress)

Class: Amino-acid biosynthesis

Sub-pathway: S-adenosyl-L-methionine from L-methionine
Step 1 of 1: S-adenosylmethionine synthase 3, gene METK3 (At2g36880), UniProt Q9SJL8, EC 2.5.1.6
  L-methionine + ATP + H2O = S-adenosyl-L-methionine + phosphate + diphosphate [RHEA:21080] PMID:16365035
  Cofactors: Mn(2+), Mg(2+), Co(2+), K(+)
  Regulation: Inhibited by 5,5'-dithiobis-2-nitrobenzoic acid (DTNB) and N-ethylmaleimide (NEM) (in vitro).
  Location: Cytoplasm
  Function: Catalyzes the formation of S-adenosylmethionine from methionine and ATP. The reaction comprises two steps that are both catalyzed by the same enzyme: formation of S-adenosylmethionine (AdoMet) and triphosphate, and subsequent hydrolysis of the triphosphate (PubMed:12087191, PubMed:16365035). Involved in the biosynthesis of lignin (PubMed:11844113).
  Evidence for the pathway: experimental (PMID:12087191, PMID:16365035)
Step 1 of 1: S-adenosylmethionine synthase 4, gene METK4 (At3g17390), UniProt Q9LUT2, EC 2.5.1.6
  L-methionine + ATP + H2O = S-adenosyl-L-methionine + phosphate + diphosphate [RHEA:21080]
  Cofactors: Mn(2+), Mg(2+), Co(2+), K(+)
  Location: Cytoplasm
  Evidence for the pathway: by similarity
Step 1 of 1: S-adenosylmethionine synthase 1, gene SAM1 (At1g02500), UniProt P23686, EC 2.5.1.6
  L-methionine + ATP + H2O = S-adenosyl-L-methionine + phosphate + diphosphate [RHEA:21080] PMID:16365035
  Cofactors: Mn(2+), Mg(2+), Co(2+), K(+)
  Regulation: Reversibly inhibited by NO. Inhibited by 5,5'-dithiobis-2-nitrobenzoic acid (DTNB) and N-ethylmaleimide (NEM) (in vitro).
  Location: Cytoplasm
  Function: Catalyzes the formation of S-adenosylmethionine from methionine and ATP. The reaction comprises two steps that are both catalyzed by the same enzyme: formation of S-adenosylmethionine (AdoMet) and triphosphate, and subsequent hydrolysis of the triphosphate.
  Evidence for the pathway: experimental (PMID:16365035)
Step 1 of 1: S-adenosylmethionine synthase 2, gene SAM2 (At4g01850), UniProt P17562, EC 2.5.1.6
  L-methionine + ATP + H2O = S-adenosyl-L-methionine + phosphate + diphosphate [RHEA:21080] PMID:16365035
  Cofactors: Mn(2+), Mg(2+), Co(2+), K(+)
  Regulation: Inhibited by 5,5'-dithiobis-2-nitrobenzoic acid (DTNB) and N-ethylmaleimide (NEM) (in vitro).
  Location: Cytoplasm
  Evidence for the pathway: experimental (PMID:16365035)
